Organism: Homo sapiens

Regulation collected from pathway and interaction resources:
- Signalling regulators without a cited paper, each activates [this gene product]: CDK5, PRKCA [Wang]
- STAT3 (Signal transducer and activator of transcription 3) induces transcription of [this gene product] [RegNetwork, TRED, TRRUST, DoRothEA confidence A; PMID 18292576, 8621622]
- AR (Androgen receptor) regulates transcription of [this gene product] [HTRIdb; PMID 20610535]
- CEBPB (CCAAT/enhancer-binding protein beta) induces transcription of [this gene product] [DoRothEA-A, RegNetwork, SIGNOR, TRED, TRRUST, DoRothEA confidence A; PMID 14522018]
- HNF1A (Hepatocyte nuclear factor 1-alpha) induces transcription of [this gene product] [TRRUST, DoRothEA confidence D; PMID 18292576]
- REL (Proto-oncogene c-Rel) induces transcription of [this gene product] [JASPAR, RegNetwork, SIGNOR, TRED, TRRUST, DoRothEA confidence A; PMID 14522018]
- SRF (Serum response factor) induces transcription of [this gene product] [ARACNe-GTEx, ExTRI, NTNU.Curated, ReMap, DoRothEA confidence C; PMID 15917302]
- Transcription factors without a cited paper, each regulates transcription of [this gene product]: CEBPA [PAZAR, RegNetwork, TRED, DoRothEA confidence A]; RELA [JASPAR, RegNetwork, TRED, DoRothEA confidence C]
- Binding partners, no direction known: ACTB [Adhesome, Wang; PMID 16336664]; ACTN1 [Adhesome, HPRD, Wang; PMID 10926853, 9314536]; [this gene product] [HPRD, Lit-BM-17; PMID 7938009]; DVL1 [SPIKE; PMID 17592114]; ZYX [Adhesome, Wang; PMID 1469049, 9560318]

Intercellular roles and location: ecm, intracellular, intracellular intercellular related

Target: CSRP1
Identifier: P21291
Protein name: Cysteine and glycine-rich protein 1